Phosphatidylcholine catabolism
Homo sapiens pathway, WikiPathways WP4195
Classified as: phosphatidylcholine biosynthetic pathway; phosphatidylcholine metabolic pathway

Schematic representation of phosphatidylcholine catabolism. Formation of various metabolites formed from phosphatidylcholine catabolism, which are signaling molecules.

Interactions (the order is not curated; it follows the arrows of the diagram):
1. sphingomyelin is converted to phosphocholine + Choline (catalysed by sphingomyelinases)
2. phosphocholine leads to [Kennedy pathway]
3. Choline is converted to betaine [mitochondria] (oxidation in kindney and liver)
4. Choline is converted to acetylcholine (converted in nervous system)
5. Choline + ATP is converted to phosphocholine + ADP (catalysed by choline kinase)
6. FFA(18:0) + CoA is converted to Stearoyl(18:0) CoA (catalysed by ACS)
7. PC(18:0/20:4) is converted to AA (catalysed by cPLA2)
8. PC(18:0/20:4) is converted to Lyso-PC (catalysed by cPLA2)
9. PC(18:0/20:4) is converted to PA(18:0/20:4) + Choline (catalysed by PLD)
10. PC(18:0/20:4) is converted to Lyso-PC(/20:4) + FFA(18:0) (catalysed by PLA1)
11. Lyso-PC is converted to glycerol-phosphocholine + FFA (catalysed by LysoPLA1)
12. glycerol-phosphocholine is converted to Glycerol 3-phosphate + Choline (catalysed by PDE; hydrolysis)
13. PA(18:0/20:4) leads to Membrane transport; Cell patterning and growth; Stress response
14. PA(18:0/20:4) is converted to Lyso-PA(/20:4) + FFA(18:0) (catalysed by PA-PLA1 (DDHD1))
15. Lyso-PC(/20:4) + Acyl-CoA + Lyso-PC is converted to PC(18:0/20:4) (catalysed by Acyltransferase)
16. Lyso-PC(/20:4) is converted to AA + glycerol-phosphocholine (catalysed by LysoPLA2*)

Genes and proteins (1): DDHD1

Metabolites: acetylcholine (Wikidata Q180623), Stearoyl(18:0) CoA (Wikidata Q27124612), Acyl-CoA (Wikidata Q2699537), PC(18:0/20:4) (CAS 35418-59-8), sphingomyelin (CHEBI:17636), Lyso-PC(/20:4) (CAS 108341-80-6), Choline (CHEBI:15354), FFA (CHEBI:35366), ATP (CHEBI:15422), phosphocholine (CHEBI:295975), CoA (Wikidata Q407635), Glycerol 3-phosphate (Wikidata Q26711901), FFA(18:0) (Wikidata Q209685), Lyso-PC (CHEBI:36313), betaine (Wikidata Q10860583), Lyso-PA(/20:4) (Wikidata Q27105014), PA(18:0/20:4) (Wikidata Q27146827), AA (Wikidata Q407699), glycerol-phosphocholine (Wikidata Q28529699), ADP (CHEBI:16761)

Linked pathways: Kennedy pathway
Diagram labels: Lands Cycle; Lands Cycle*; Receptor-mediated mitogen activity
Notes on components:
- PLD: phospholipase D
- PC(18:0/20:4): phosphatidylcholine = PC
- FFA: Free fatty acids
- PLA1: phospholipase A1
- cPLA2: phospholipase A2
- PDE: a phosphodiesterase
- LysoPLA1: lysophospholipase
- ACS: acyl-CoA synthetase
- PA(18:0/20:4): phosphatidic acid = PA
- AA: arachidonic acid = AA ?
- glycerol-phosphocholine: In Figure spelled as glycerophosphocholine, in text as glycerol-phosphocholine
- LysoPLA2*: lysophospholipase
References:
- Gibellini F et al. (2010) The Kennedy pathway--De novo synthesis of phosphatidylethanolamine and phosphatidylcholine. IUBMB Life. PMID 20503434